capsazepine
Rattus norvegicus, Comparative Toxicogenomics Database, MeSH C071423

Capsazepine results in increased expression of protein:
- Mpo, Tnf (PMID 12024109)

Capsazepine results in decreased secretion of protein:
- Calca (PMID 26762784)

Capsazepine affects the activity of protein:
- Mpo (PMID 12893632)

Capsazepine binds to protein:
- Trpv1 (PMID 15601931)

Capsazepine results in decreased activity of protein:
- Trpv1 (PMID 16446039)

Interactions in context:
- capsazepine inhibits the reaction [Capsaicin results in increased expression of BDKRB1 mRNA] (PMID 22264228)
- capsazepine inhibits the reaction [1-(2-(1-adamantyl)ethyl)-1-pentyl-3-(3-(4-pyridyl)propyl)urea results in increased secretion of CALCA protein] (PMID 18508045)
- capsazepine inhibits the reaction [arachidonyl dopamine results in increased secretion of CALCA protein] (PMID 17984664)
- capsazepine inhibits the reaction [Capsaicin results in increased expression of CALCA protein] (PMID 17693108)
- capsazepine inhibits the reaction [Capsaicin results in increased secretion of CALCA protein] (PMID 15615864, 18508045, 19096234)
- capsazepine inhibits the reaction [Capsaicin results in increased secretion of [CALCA protein co-treated with CALCB protein]] (PMID 14764656)
- capsazepine inhibits the reaction [Carvedilol results in increased secretion of [CALCA protein co-treated with CALCB protein]] (PMID 14764656)
- capsazepine inhibits the reaction [ICI 118551 results in increased secretion of [CALCA protein co-treated with CALCB protein]] (PMID 14764656)
- capsazepine inhibits the reaction [NPPA protein results in increased secretion of CALCA protein] (PMID 17522345)
- capsazepine inhibits the reaction [Streptozocin results in decreased expression of CALCA protein] (PMID 30583000)
- capsazepine inhibits the reaction [anandamide results in increased expression of FOS protein] (PMID 15601931)
- capsazepine inhibits the reaction [Capsaicin results in increased expression of GFAP protein] (PMID 20826152)
- capsazepine inhibits the reaction [Capsaicin results in increased phosphorylation of GRIN2B protein] (PMID 18577691)
- capsazepine inhibits the reaction [Capsaicin results in increased expression of IGF1 protein] (PMID 17693108)
- capsazepine inhibits the reaction [INS protein results in increased uptake of cobaltous chloride] (PMID 14622148)
- capsazepine inhibits the reaction [Capsaicin results in increased phosphorylation of and results in increased activity of MAPK1 protein] (PMID 12196597)
- capsazepine inhibits the reaction [Streptozocin results in increased phosphorylation of MAPK1 protein] (PMID 30583000)
- capsazepine inhibits the reaction [Streptozocin results in increased phosphorylation of MAPK3 protein] (PMID 30583000)
- Indomethacin inhibits the reaction [capsazepine affects the activity of MPO protein] (PMID 12893632)
- capsazepine inhibits the reaction [Capsaicin results in increased secretion of POMC protein] (PMID 8925284)
- capsazepine inhibits the reaction [Capsaicin results in increased secretion of TAC1 protein] (PMID 15750287, 22198006)
- capsazepine inhibits the reaction [GR 73632 promotes the reaction [Capsaicin results in increased secretion of TAC1 protein]] (PMID 18809416)
- capsazepine inhibits the reaction [Streptozocin results in decreased expression of TAC1 protein] (PMID 30583000)
- capsazepine inhibits the reaction [methanandamide affects the expression of THY1 mRNA] (PMID 17591864)
- capsazepine inhibits the reaction [1-(2-(1-adamantyl)ethyl)-1-pentyl-3-(3-(4-pyridyl)propyl)urea inhibits the reaction [Lipopolysaccharides results in increased expression of TNF protein]] (PMID 18508045)
- capsazepine inhibits the reaction [Capsaicin inhibits the reaction [Lipopolysaccharides results in increased expression of TNF protein]] (PMID 18508045)
- capsazepine binds to and results in decreased activity of TRPM8 protein (PMID 19363131)
- capsazepine inhibits the reaction [Phenylephrine results in increased activity of TRPM8 protein] (PMID 19363131)
- capsazepine inhibits the reaction [Potassium Chloride results in increased activity of TRPM8 protein] (PMID 19363131)
- capsazepine binds to and results in decreased activity of TRPV1 protein (PMID 12922928, 15978575, 16513770)
- capsazepine inhibits the reaction [Acrylamide analog inhibits the reaction [Protons results in increased activity of TRPV1 protein]] (PMID 16135784)
- capsazepine inhibits the reaction [adenosine 5'-O-(3-thiotriphosphate) results in increased activity of TRPV1 protein] (PMID 11140687)
- capsazepine inhibits the reaction [benzimidazole analog inhibits the reaction [Protons results in increased activity of TRPV1 protein]] (PMID 16135784)
- capsazepine inhibits the reaction [Capsaicin results in increased activity of TRPV1 protein] (PMID 15363968, 16135784, 17984664)
- capsazepine inhibits the reaction [[Capsaicin results in increased activity of TRPV1 protein] which results in increased uptake of Cobalt] (PMID 23264033)
- capsazepine inhibits the reaction [[Docosahexaenoic Acids co-treated with Phorbol 12,13-Dibutyrate] results in increased activity of TRPV1 protein modified form] (PMID 17038422)
- capsazepine inhibits the reaction [dodecyl sulfate results in increased activity of TRPV1 protein] (PMID 19540328)
- capsazepine inhibits the reaction [[Eicosapentaenoic Acid co-treated with Phorbol 12,13-Dibutyrate] results in increased activity of TRPV1 protein modified form] (PMID 17038422)
- capsazepine inhibits the reaction [[Formaldehyde results in increased activity of TRPV1 protein] which results in increased abundance of Calcium] (PMID 19847360)
- capsazepine inhibits the reaction [Lidocaine results in increased activity of TRPV1 protein] (PMID 18172555)
- capsazepine inhibits the reaction [[Melitten results in increased activity of TRPV1 protein] which results in increased transport of Calcium] (PMID 21453681)
- capsazepine inhibits the reaction [N-(4-hydroxyphenyl)arachidonylamide results in increased activity of TRPV1 protein] (PMID 10822052)
- capsazepine inhibits the reaction [N-(4-tert-butylphenyl)-4-(3-chloropyridin-2-yl)tetrahydropyrazine-1(2H)-carboxamide inhibits the reaction [Protons results in increased activity of TRPV1 protein]] (PMID 16135784)
- capsazepine inhibits the reaction [resiniferatoxin promotes the reaction [TRPV1 protein binds to TRPV1 protein]] (PMID 11358970)
- capsazepine inhibits the reaction [Surface-Active Agents results in increased activity of TRPV1 protein] (PMID 19540328)
- capsazepine inhibits the reaction [Tetradecanoylphorbol Acetate results in increased activity of TRPV1 protein] (PMID 11140687)
- capsazepine inhibits the reaction [TRPV1 protein results in increased susceptibility to Melitten] (PMID 16446039)

Effects on cell and tissue processes:
- capsazepine inhibits the reaction [Linoleic Acid results in increased behavioral response to chemical pain] (PMID 23006841)
- capsazepine inhibits the reaction [natakalim affects cellular calcium ion homeostasis], in Arterioles, Endothelial Cells (PMID 26188291)
- capsazepine inhibits the reaction [Capsaicin results in increased excitatory postsynaptic potential], in Spinal Cord, Substantia Gelatinosa (PMID 9832191)
- capsazepine inhibits the reaction [natakalim results in increased nitric oxide biosynthetic process], in Arterioles, Endothelial Cells (PMID 26188291)
- capsazepine inhibits the reaction [Silicon Dioxide results in increased positive regulation of cytosolic calcium ion concentration], in Pulmonary Artery, Myocytes, Smooth Muscle, Cells, Cultured (PMID 27939335)
- capsazepine results in increased regulation of blood pressure, in Cardiovascular System (PMID 17622865)
- capsazepine inhibits the reaction [3-(5-dimethylcarbamoylpent-1-enyl)-N-(2-hydroxy-1-methylethyl)benzamide inhibits the reaction [Methoxamine results in increased vasoconstriction]], in Mesenteric Arteries (PMID 17891160)
- capsazepine inhibits the reaction [Capsaicin results in increased vasoconstriction], in Arterioles (PMID 16196077)
- capsazepine results in increased vasoconstriction, in Blood Vessels (PMID 17622865)
- [capsazepine binds to and results in decreased activity of TRPV1 protein] inhibits the reaction [Nicotine results in increased vasodilation], in Mesenteric Arteries (PMID 15249421)
- capsazepine inhibits the reaction [Capsaicin results in increased vasodilation], in Meningeal Arteries (PMID 12949222)
